Olfr1499 (MGI:MGI:3031333)
Organism: Mus musculus
Type: Gene Ontology causal activity model

Annotated activities:
- Or9i14 acts causally upstream of or within G protein-coupled receptor signaling pathway [PMID 14611657]
- Or9i14 acts causally upstream of or within sensory perception of smell [PMID 14611657]
- Or9i14 has olfactory receptor activity [PMID 14611657]
Other statements:
- Or9i14 (located in membrane) [PMID 14611657]